Response to temperature stimulus enabled by dnmt3aa and dnmt3ab Drer
GO-CAM causal activity model. Organism: Danio rerio.

Activities:
1. activity of dnmt3aa [mutant phenotype: PMID 33478487]
   is causally upstream of or within response to temperature stimulus [mutant phenotype: PMID 33478487]
2. activity of dnmt3ab [genetic interaction: PMID 33478487]
   is causally upstream of or within response to temperature stimulus [genetic interaction: PMID 33478487]
3. activity of dnmt3aa [mutant phenotype: PMID 33478487]
   is causally upstream of or within swimming behavior [mutant phenotype: PMID 33478487]
4. activity of dnmt3ab [genetic interaction: PMID 33478487]
   is causally upstream of or within swimming behavior [genetic interaction: PMID 33478487]
5. activity of dnmt3aa [mutant phenotype: PMID 33478487]
   is causally upstream of or within regulation of ATP citrate synthase activity [mutant phenotype: PMID 33478487]
6. activity of dnmt3ab [genetic interaction: PMID 33478487]
   is causally upstream of or within regulation of ATP citrate synthase activity [genetic interaction: PMID 33478487]
Other statements:
- dnmt3aa
- molecular_function
- regulation of ATP citrate synthase activity
- response to temperature stimulus
- swimming behavior

Gene products: dnmt3aa, dnmt3ab